EGO2 (SGD:S000028519)
Organism: Saccharomyces cerevisiae S288C
Type: Gene Ontology causal activity model

Annotated activities:
- EGO2 has no recorded molecular function [GO_REF:0000015]
- EGO2 acts in TORC1 signaling [PMID 26206314]
- EGO2 acts in protein localization to vacuole (input SLM4) [PMID 26206314]
Other statements:
- EGO2 (located in fungal-type vacuole membrane) [PMID 26206314]
- EGO2 (part of Ragulator complex) [PMID 26206314]